pifithrin
Mus musculus, Comparative Toxicogenomics Database, MeSH C121565

Pifithrin results in increased phosphorylation of protein:
- Mapk1, Mapk3 (PMID 12884365)
- Mapk14, Mapk8 (PMID 16061640)

Pifithrin results in increased expression of protein:
- Cyp1a1 (PMID 15843497)
- Jun (PMID 16061640)

Pifithrin results in decreased expression of mRNA:
- Cdkn1a (PMID 12413886)

Pifithrin results in increased expression of mRNA:
- Cyp1a1 (PMID 15843497)

Pifithrin affects the expression of protein:
- Trp53 (PMID 16087272)

Pifithrin results in decreased activity of protein:
- Trp53 (PMID 10702639)

Interactions in context:
- pifithrin binds to and results in increased activity of AHR protein (PMID 15843497)
- pifithrin inhibits the reaction [Cisplatin affects the localization of AIFM1 protein] (PMID 15983031)
- pifithrin inhibits the reaction [Doxorubicin results in increased expression of BAX mRNA] (PMID 14766674)
- pifithrin inhibits the reaction [Rotenone results in increased expression of BAX protein] (PMID 26031332)
- pifithrin inhibits the reaction [Vehicle Emissions results in increased expression of BAX protein] (PMID 18940243)
- pifithrin inhibits the reaction [6-chloro-2,3,4,9-tetrahydro-1H-carbazole-1-carboxamide inhibits the reaction [Resveratrol inhibits the reaction [Cisplatin results in increased expression of BBC3 protein]]] (PMID 21593185)
- pifithrin inhibits the reaction [6-chloro-2,3,4,9-tetrahydro-1H-carbazole-1-carboxamide inhibits the reaction [Resveratrol inhibits the reaction [Cisplatin results in decreased expression of BCL2L1]]] (PMID 21593185)
- [Puromycin Aminonucleoside co-treated with pifithrin] results in increased expression of BCL2L1 protein (PMID 15987750)
- pifithrin inhibits the reaction [Cisplatin results in increased activity of CASP2 protein] (PMID 15983031)
- pifithrin inhibits the reaction [6-chloro-2,3,4,9-tetrahydro-1H-carbazole-1-carboxamide inhibits the reaction [Resveratrol inhibits the reaction [Cisplatin results in increased cleavage of and results in increased activity of CASP3 protein]]] (PMID 21593185)
- pifithrin inhibits the reaction [9,10-Dimethyl-1,2-benzanthracene results in increased cleavage of CASP3 protein] (PMID 35908932)
- pifithrin inhibits the reaction [deoxynivalenol results in increased activity of CASP3 protein] (PMID 15976193)
- pifithrin inhibits the reaction [Vehicle Emissions results in increased activity of CASP3 protein] (PMID 18940243)
- pifithrin promotes the reaction [2,4-dibromophenol metabolite results in increased expression of CASP3 protein modified form] (PMID 33961949)
- pifithrin promotes the reaction [quinone analog results in increased expression of CASP3 protein modified form] (PMID 33961949)
- pifithrin promotes the reaction [Topotecan results in increased activity of CASP3 protein] (PMID 19812371)
- pifithrin inhibits the reaction [Doxorubicin results in increased activity of CASP9 protein] (PMID 29653124)
- pifithrin inhibits the reaction [2,4-dibromophenol metabolite results in increased expression of CDKN1A protein] (PMID 33961949)
- pifithrin inhibits the reaction [mono-(2-ethylhexyl)phthalate results in increased expression of CDKN1A protein] (PMID 33162236)
- pifithrin inhibits the reaction [quinone analog results in increased expression of CDKN1A protein] (PMID 33961949)
- pifithrin inhibits the reaction [Vanadates results in increased activity of CDKN1A protein] (PMID 11931974)
- TRP53 protein affects the reaction [pifithrin results in decreased expression of CDKN1A mRNA] (PMID 12413886)
- pifithrin inhibits the reaction [9,10-Dimethyl-1,2-benzanthracene results in increased activity of CYP1B1 protein] (PMID 35908932)
- pifithrin inhibits the reaction [Excitatory Amino Acid Agents results in increased expression of GADD45A mRNA] (PMID 20955365)
- pifithrin inhibits the reaction [mono-(2-ethylhexyl)phthalate results in increased expression of GADD45A protein] (PMID 33162236)
- pifithrin promotes the reaction [2,4-dibromophenol metabolite results in increased expression of H2AX protein modified form] (PMID 33961949)
- pifithrin promotes the reaction [quinone analog results in increased expression of H2AX protein modified form] (PMID 33961949)
- pifithrin inhibits the reaction [Lipopolysaccharides results in increased expression of LYZ2 mRNA] (PMID 18550754)
- 2-(2-amino-3-methoxyphenyl)-4H-1-benzopyran-4-one inhibits the reaction [pifithrin results in increased phosphorylation of MAPK1 protein] (PMID 12884365)
- pifithrin promotes the reaction [Doxorubicin results in increased phosphorylation of MAPK1 protein] (PMID 12884365)
- 2-(2-amino-3-methoxyphenyl)-4H-1-benzopyran-4-one inhibits the reaction [pifithrin results in increased phosphorylation of MAPK3 protein] (PMID 12884365)
- pifithrin promotes the reaction [Doxorubicin results in increased phosphorylation of MAPK3 protein] (PMID 12884365)
- pifithrin inhibits the reaction [Doxorubicin results in increased expression of MDM2 mRNA] (PMID 14766674)
- pifithrin inhibits the reaction [Vehicle Emissions results in decreased expression of MDM2 protein] (PMID 18940243)
- pifithrin results in increased activity of [NFKB1 protein binds to RELA protein] (PMID 16061640)
- pifithrin inhibits the reaction [Cisplatin results in increased expression of PIDD1 mRNA] (PMID 15983031)
- pifithrin inhibits the reaction [Rotenone results in increased expression of SESN2 protein] (PMID 26031332)
- pifithrin inhibits the reaction [Rosiglitazone results in increased expression of SOD2 protein] (PMID 19226370)
- pifithrin inhibits the reaction [[Cadmium Chloride results in increased abundance of Cadmium] which results in decreased expression of STAR protein] (PMID 32199951)
- pifithrin inhibits the reaction [mono-(2-ethylhexyl)phthalate results in increased expression of TNFRSF10B protein] (PMID 33162236)
- pifithrin inhibits the reaction [mono-(2-ethylhexyl)phthalate results in increased expression of TP53 protein] (PMID 33162236)
- [pifithrin results in decreased activity of TP53 protein] which results in decreased susceptibility to deoxynivalenol (PMID 22491426)
- 2-(2-amino-3-methoxyphenyl)-4H-1-benzopyran-4-one inhibits the reaction [pifithrin results in increased expression of and results in increased activity of TRP53 protein] (PMID 12884365)
- 4-(4-fluorophenyl)-2-(4-hydroxyphenyl)-5-(4-pyridyl)imidazole inhibits the reaction [pifithrin results in increased expression of and results in increased activity of TRP53 protein] (PMID 12884365)
- pifithrin inhibits the reaction [6-chloro-2,3,4,9-tetrahydro-1H-carbazole-1-carboxamide inhibits the reaction [Resveratrol inhibits the reaction [Cisplatin results in increased acetylation of TRP53 protein]]] (PMID 21593185)
- pifithrin inhibits the reaction [9,10-Dimethyl-1,2-benzanthracene results in increased phosphorylation of TRP53 protein] (PMID 35908932)
- pifithrin inhibits the reaction [Cisplatin results in increased acetylation of TRP53 protein] (PMID 21593185)
- pifithrin inhibits the reaction [Cisplatin results in increased phosphorylation of and results in increased expression of TRP53 protein] (PMID 17670903)
- pifithrin inhibits the reaction [deoxynivalenol results in increased phosphorylation of and results in increased activity of TRP53 protein] (PMID 15976193)
- pifithrin inhibits the reaction [Doxorubicin results in increased expression of and results in increased phosphorylation of TRP53 protein] (PMID 14766674)
- pifithrin inhibits the reaction [Lipopolysaccharides results in increased expression of TRP53 mRNA] (PMID 18550754)
- pifithrin inhibits the reaction [Vanadates results in increased activity of TRP53 protein] (PMID 11931974)
- pifithrin inhibits the reaction [Vehicle Emissions results in increased phosphorylation of TRP53 protein] (PMID 18940243)
- [pifithrin results in decreased activity of TRP53 protein] inhibits the reaction [zearalenol affects the abundance of Reactive Oxygen Species] (PMID 23376438)
- [pifithrin results in decreased activity of TRP53 protein] which results in decreased susceptibility to zearalenol (PMID 23376438)
- pifithrin results in increased expression of and results in increased phosphorylation of and results in increased activity of TRP53 protein (PMID 12884365)

Effects on cell and tissue processes:
- [pifithrin results in decreased activity of TRP53 protein] inhibits the reaction [Puromycin Aminonucleoside results in increased apoptotic process], in Podocytes, Cell Line, Transformed (PMID 15987750)
- pifithrin inhibits the reaction [9,10-Dimethyl-1,2-benzanthracene results in increased cell death], in Leydig Cells, Cell Line (PMID 35908932)
- pifithrin inhibits the reaction [oridonin results in increased cell death], in Fibroblasts, Cell Line, Tumor (PMID 23000518)
- pifithrin inhibits the reaction [mono-(2-ethylhexyl)phthalate results in increased negative regulation of cell cycle G1/S phase transition], in Testis, Leydig Cells, Cell Line (PMID 33162236)
- pifithrin inhibits the reaction [mono-(2-ethylhexyl)phthalate results in increased negative regulation of cell cycle G2/M phase transition], in Testis, Leydig Cells, Cell Line (PMID 33162236)
- pifithrin promotes the reaction [2,4-dibromophenol metabolite results in increased negative regulation of cell population proliferation], in Microglia, Cell Line, Transformed (PMID 33961949)
- pifithrin promotes the reaction [quinone analog results in increased negative regulation of cell population proliferation], in Microglia, Cell Line, Transformed (PMID 33961949)
- pifithrin inhibits the reaction [Doxorubicin results in increased peptidase activator activity involved in apoptotic process], in Induced Pluripotent Stem Cells, Myocytes, Cardiac, Cells, Cultured (PMID 29653124)
- pifithrin results in decreased peptidase activator activity involved in apoptotic process, in Induced Pluripotent Stem Cells, Myocytes, Cardiac, Cells, Cultured (PMID 29653124)
- pifithrin inhibits the reaction [mono-(2-ethylhexyl)phthalate results in increased positive regulation of apoptotic process], in Testis, Leydig Cells, Cell Line (PMID 33162236)
- pifithrin inhibits the reaction [[Cadmium Chloride results in increased abundance of Cadmium] which results in decreased testosterone secretion], in Leydig Cells, Cell Line (PMID 32199951)
